1,4-Dichlorobenzene degradation in Arabidopsis thaliana
Subsystem of OptFlux repository model AraGEM, a genome-scale metabolic model of Arabidopsis thaliana. It holds 1 reaction and 1 gene.

1. SQP2 (Squalene monooxygenase 2); oxidoreductase, EC 1.14.13.50
   3,5-Dibromo-4-hydroxybenzonitrile + 2 NADPH + 2 H+_c + Oxygen_c -> 2,6-Dibromohydroquinone + 2 NADP+ + Hydrogen cyanide + H2O_c  (cytosol)
   Genes: SQP2 [AT5G24140]